Organism: Saccharomyces cerevisiae (Baker's yeast)

Sub-pathway: acetate from ethanol
Step 2 of 2: Aldehyde dehydrogenase 1, mitochondrial, gene ALD1, UniProt P22281, EC 1.2.1.3
  an aldehyde + NAD(+) + H2O = a carboxylate + NADH + 2 H(+) [RHEA:16185]
  Location: Mitochondrion matrix
Step 2 of 2: Aldehyde dehydrogenase 2, mitochondrial, gene ALD2, UniProt P32872, EC 1.2.1.3
  an aldehyde + NAD(+) + H2O = a carboxylate + NADH + 2 H(+) [RHEA:16185]
  Location: Mitochondrion matrix

Pathway: ethanol degradation (alcohol metabolism) in Saccharomyces cerevisiae (Baker's yeast).
